Selenocysteinyl-tRNA(Sec) biosynthesis in Bacillus thuringiensis subsp. konkukian (strain 97-27)

Class: Aminoacyl-tRNA biosynthesis

Sub-pathway: L-seryl-tRNA(Sec) from L-serine and tRNA(Sec)
Step 1 of 1: Serine--tRNA ligase, gene serS (BT9727_0013), UniProt Q6HPZ8, EC 6.1.1.11
  tRNA(Ser) + L-serine + ATP = L-seryl-tRNA(Ser) + AMP + diphosphate + H(+) [RHEA:12292]
  tRNA(Sec) + L-serine + ATP = L-seryl-tRNA(Sec) + AMP + diphosphate + H(+) [RHEA:42580]
  Location: Cytoplasm
  Evidence for the pathway: by sequence model
